Organism: Homo sapiens

Complexes listed under this subunit:
1. [this subunit] x8, TEX14 x4 [PDB; PDB:3wut, PDB:3wuu]

Subunit: CEP55